1,2-dihexadec-9-enoyl-sn-glycerol 3-phosphate (cpd15525) in ModelSEED biochemistry

formula C35H64O8P, charge -1, mass 643.0

BiGG pa161

Formed in:
- H+ + Hexadecenoyl-ACP + 1-hexadec-9-enoyl-sn-glycerol 3-phosphate <=> ACP + 1,2-dihexadec-9-enoyl-sn-glycerol 3-phosphate (rxn08087, EC 2.3.1.51)
- H2O + CDP-1,2-dihexadec-9-enoylglycerol <=> CMP + H+ + 1,2-dihexadec-9-enoyl-sn-glycerol 3-phosphate (rxn08203, EC 3.6.1.26)
- H2O + cardiolipin tetrahexadec-9-enoyl <=> 1,2-dihexadec-9-enoyl-sn-glycerol 3-phosphate + Phosphatidylglycerol dihexadec-9-enoyl (rxn08223)
- ATP + 1,2-Diacyl-sn-glycerol dihexadec-9-enoyl <=> ADP + 1,2-dihexadec-9-enoyl-sn-glycerol 3-phosphate (rxn08298, EC 2.7.1.107)
- H2O [inside] + ATP [inside] + 1,2-dihexadec-9-enoyl-sn-glycerol 3-phosphate [inside] => ADP [inside] + Phosphate [inside] + H+ [inside] + 1,2-dihexadec-9-enoyl-sn-glycerol 3-phosphate [outside] (rxn09057)
Consumed in:
- CTP + 1,2-dihexadec-9-enoyl-sn-glycerol 3-phosphate <=> PPi + CDP-1,2-dihexadec-9-enoylglycerol (rxn08310, EC 2.7.7.41)
- H2O + 1,2-dihexadec-9-enoyl-sn-glycerol 3-phosphate <=> Phosphate + H+ + 1,2-Diacyl-sn-glycerol dihexadec-9-enoyl (rxn09066, EC 3.1.3.4)
- H2O + 1,2-dihexadec-9-enoyl-sn-glycerol 3-phosphate <=> H+ + hexadecenoate + 2-hexadec-9-enoyl-sn-glycerol 3-phosphate (rxn09127, EC 3.1.1.32)
- H2O + 1,2-dihexadec-9-enoyl-sn-glycerol 3-phosphate <=> H+ + hexadecenoate + 1-hexadec-9-enoyl-sn-glycerol 3-phosphate (rxn09148, EC 3.1.1.4)